Organism: Prochlorococcus marinus (strain MIT 9211)

Sub-pathway: riboflavin from 2-hydroxy-3-oxobutyl phosphate and 5-amino-6-(D-ribitylamino)uracil
Step 1 of 2: 6,7-dimethyl-8-ribityllumazine synthase, gene ribH (P9211_17691), UniProt A9BD87, EC 2.5.1.78
  (2S)-2-hydroxy-3-oxobutyl phosphate + 5-amino-6-(D-ribitylamino)uracil = 6,7-dimethyl-8-(1-D-ribityl)lumazine + phosphate + 2 H2O + H(+) [RHEA:26152]
  Function: Catalyzes the formation of 6,7-dimethyl-8-ribityllumazine by condensation of 5-amino-6-(D-ribitylamino)uracil with 3,4-dihydroxy-2-butanone 4-phosphate. This is the penultimate step in the biosynthesis of riboflavin.
  Evidence for the pathway: by sequence model

Pathway: riboflavin biosynthesis (cofactor biosynthesis) in Prochlorococcus marinus (strain MIT 9211).
